# Steroid 21-hydroxylase (gene CYP21A2, UniProt P08686, HMDBP11648, locus 6p21.3); also called 21-OHase, Cytochrome P-450c21, Cytochrome P450 21, Cytochrome P450 XXI, Cytochrome P450-C21, Cytochrome P450-C21B

Organism: Homo sapiens
EC: 1.14.14.16
Specific function: Specifically catalyzes the 21-hydroxylation of steroids. Required for the adrenal synthesis of mineralocorticoids and glucocorticoids.

## Reactions
A steroid + AH(2) + Oxygen = a 21-hydroxysteroid + A+Water (experimental data)
Progesterone + Reduced acceptor + Oxygen = Deoxycorticosterone + Acceptor + Water (experimental data; R02213)
21-Deoxycortisol + Reduced acceptor + Oxygen = Cortisol + Acceptor + Water (experimental data; R02838)
reaction R03326 (experimental data)
reaction R03784 (experimental data)
reaction R03849 (experimental data)
reaction R04675 (experimental data)

## Pathways
11-beta-hydroxylase deficiency (CYP11B1) (SMP00575); 17-alpha-hydroxylase deficiency (CYP17) (SMP00566); 21-hydroxylase deficiency (CYP21) (SMP00576); 3-Beta-Hydroxysteroid Dehydrogenase Deficiency (SMP00718); Adrenal Hyperplasia Type 3 or Congenital Adrenal Hyperplasia due to 21-hydroxylase Deficiency (SMP00373); Adrenal Hyperplasia Type 5 or Congenital Adrenal Hyperplasia due to 17 Alpha-hydroxylase Deficiency (SMP00372); Apparent mineralocorticoid excess syndrome (SMP00717); Congenital Lipoid Adrenal Hyperplasia (CLAH) or Lipoid CAH (SMP00371); Corticosterone methyl oxidase I deficiency (CMO I) (SMP00577); Corticosterone methyl oxidase II deficiency - CMO II (SMP00578); Steroid hormone biosynthesis (map00140); Steroidogenesis (SMP00130)

## Associated metabolites
Oxygen; Water; Progesterone; Deoxycorticosterone; 21-Deoxycortisol; Cortisol; 17-Hydroxyprogesterone; Cortexolone; Pregnenolone; 21-Hydroxypregnenolone; 11beta-Hydroxyprogesterone; Corticosterone; 17a-Hydroxypregnenolone; NADPH; Hydrogen Ion; 17alpha,21-Dihydroxypregnenolone; NADP

## Gene Ontology
Biological process: mineralocorticoid biosynthetic process; xenobiotic metabolic process; glucocorticoid biosynthetic process; small molecule metabolic process
Cellular component: endoplasmic reticulum membrane
Molecular function: steroid 21-monooxygenase activity; electron carrier activity; steroid hydroxylase activity; heme binding; steroid binding; iron ion binding